MNXR99958: L-galactonate transport via proton symport (periplasm)

Reaction: PMF (MNXM01) [side 1] + L-galactonate (MNXM636) [side 1] = PMF (MNXM01) [side 2] + L-galactonate (MNXM636) [side 2]
Mass and charge balanced. Transport between compartments.

The same reaction in each source database:
- BiGG GALCTNLt2pp (L-galactonate transport via proton symport (periplasm)): L-Galactonate [cytosol] + H+ [cytosol] = L-Galactonate [periplasm] + H+ [periplasm]
- MetaCyc TRANS-RXN0-227 (L-galactonate:proton symport): H+ [outside] + L-galactonate [outside] <=> L-galactonate [inside] + H+ [inside]
- Rhea 28823: L-galactonate(in) + H(+)(in) = L-galactonate(out) + H(+)(out)
- ModelSEED rxn08576 (TRANS-RXN0-227.cp; L-galactonate transport via proton symport; L-galactonate:proton symport): H+ [outside] + L-Galactonate [outside] = H+ [inside] + L-Galactonate [inside]
